CD86 (Homo sapiens): relations recorded in Comparative Toxicogenomics Database
Gene-to-gene relations here were derived automatically, often by joining two papers through a shared chemical. They need not mean that one gene acts on the other.

CD86 controls expression of CCL22 [PMID 12023397]; TNF [PMID 12538815].
CD86 has its expression controlled by CD40LG [PMID 19186073]; CSF2 [PMID 25725100, 37326882]; CYP3A4 [PMID 22785256]; GSTM1 [PMID 21169129]; HBA1 [PMID 21169129]; HBA2 [PMID 21169129]; IFNG [PMID 11924914, 15663903, 34352350]; IL4 [PMID 31958493, 37326882]; MIR146A [PMID 35781746, 37326882]; NFE2L2 [PMID 16890772]; PRKCB [PMID 37326882]; RARRES2; TNF [PMID 31958493, 37326882].
CD86 has its state changed by IFNG [PMID 16224278].
CD86 is affected by (-)-demecolcine [PMID 23649840]; (1->3)-beta-D-glucan [PMID 15618177, 17698565]; 1,10-phenanthroline [PMID 19641517]; 1,3-benzothiazole-2-thiol [PMID 12423654]; 1,4-benzoquinone [PMID 31958493]; 1,4-phenylenediamine [PMID 12423654, 19033392, 19665512, 20488241, 24136171, 32006680]; 1-chloro-2,4-dinitrobenzene [PMID 12423654, 15737199, 17374397, 17636246, 19033392, 19665512 and 10 more]; 1-fluoro-2,4-dinitrobenzene [PMID 21362464]; 17alpha-ethynylestradiol [PMID 36113621]; 17beta-estradiol [PMID 22574217, 32328699]; 2,3,7,8-tetrachlorodibenzodioxine [PMID 17101203, 18684927, 21807014, 27783115, 34747641]; 2-Methoxy-4-methylphenol [PMID 21742781]; 2-tert-butylhydroquinone [PMID 19033392]; 4-(ethoxymethylene)-2-phenyloxazol-5-one [PMID 17374397, 24136171]; 4-octylphenol [PMID 37207816]; 5-aza-2'-deoxycytidine [PMID 19401350]; 9-cis-retinoic acid [PMID 17475839]; Ac-Tyr-Val-Ala-Asp-chloromethylketone [PMID 30944281]; Arsenic [PMID 32525701]; Arsenic Trioxide [PMID 15761015, 20458559, 32642412]; BAY11-7085 [PMID 17636246]; Bandrowski's base [PMID 18202158, 19665512, 21742781, 31958493, 37326882]; CGP 52608 [PMID 28238834]; Cyclopamine [PMID 30578886]; DDE [PMID 28412309].
CD86 is affected by DDT [PMID 28412309]; GW 9662 [PMID 17475839]; Glyphosate [PMID 32006680]; Gold [PMID 36057382]; L-cysteine [PMID 20457211]; Lactic Acid [PMID 29743441]; N(alpha)-methyl-L-tryptophan [PMID 31054353]; N-acetyl-L-cysteine [PMID 19033392, 19641517, 20417223, 20457211, 21628959, 30842373]; Resveratrol [PMID 15135313, 15827377]; Rosiglitazone [PMID 17475839]; S-(1,2-dichlorovinyl)-L-cysteine [PMID 35811015]; S-butyl-DL-homocysteine (S,R)-sulfoximine [PMID 20457211]; S-nitrosoglutathione [PMID 13678430]; SB 203580 [PMID 17698565, 19641517]; Thioctic Acid [PMID 19033392]; Triptolide [PMID 15663903]; Vincristine [PMID 23649840]; Vitamin E [PMID 20457211]; albendazole [PMID 22785256]; all-trans-retinoic acid [PMID 15454112, 33167477]; alpha-hexylcinnamaldehyde [PMID 31958493, 37326882]; alternariol [PMID 26341179]; aluminium hydroxide [PMID 11160013, 18390722]; amiodarone [PMID 22785256]; ammonium hexachloroplatinate [PMID 19665512].
CD86 is affected by asbestos [PMID 17297452]; atorvastatin [PMID 16387846]; benzene [PMID 19162166]; benzo[a]pyrene [PMID 21742781, 27901495]; benzoyl chloride [PMID 19665512]; benzyl benzoate [PMID 29540657]; benzyl cinnamate [PMID 29540657]; benzylpenicillin [PMID 19665512]; beryllium sulfate [PMID 19665512]; beta-naphthoflavone [PMID 32858204]; betamethasone valerate [PMID 15940147]; calcitriol [PMID 10679076, 16002434, 19186073]; chloramine T [PMID 19665512]; chlorpromazine [PMID 19665512]; chlorpyrifos [PMID 23994500]; chromium(6+) [PMID 17026843]; cinnamaldehyde [PMID 11244134, 19524605, 19665512, 20488241, 23624239, 30806763]; cisplatin [PMID 27594783]; citral [PMID 29540657]; citric acid [PMID 29743441]; cobalt dichloride [PMID 19665512]; cortisol [PMID 15086553, 15241357]; diethyl maleate [PMID 24136171, 31958493]; diethyl phthalate [PMID 30842373, 36113621]; diethylstilbestrol [PMID 32328699].
CD86 is affected by dimethoate [PMID 23994500]; diphenylmethane-4,4'-diisocyanate [PMID 19665512]; ethylene glycol dimethacrylate [PMID 19665512]; ethylmercuric chloride [PMID 20417223, 20457211]; eugenol [PMID 12423654, 20488241, 21628959, 21742781, 23624239, 30806763]; fluorescein 5-isothiocyanate [PMID 19665512]; flutamide [PMID 36113621]; formaldehyde [PMID 23649840, 27664576]; geraniol [PMID 30806763]; glucuronoxylomannan [PMID 12864811]; glutaraldehyde [PMID 19665512]; glutathione [PMID 20457211]; helenalin [PMID 15894585]; hydrogen chloride [PMID 29743441]; hydrogen peroxide [PMID 20417223, 20457211]; hydroquinone [PMID 19665512]; hydroxycitronellal [PMID 31958493]; imidurea [PMID 29743441]; indole-3-methanol [PMID 21948866, 27783115]; ionomycin [PMID 31958493, 37326882]; kanamycin A [PMID 19665512]; levonorgestrel [PMID 19074003]; linalool [PMID 29029310]; lipopolysaccharide [PMID 11884429, 12538815, 15135313, 15246609, 15618177, 15663903 and 29 more]; lupane [PMID 16388738].
CD86 is affected by manganese(II) chloride [PMID 15737199]; mercury dichloride [PMID 20417223, 20457211]; methotrexate [PMID 17400583]; methylisothiazolinone [PMID 30806763]; methylmercury chloride [PMID 20417223, 20457211]; mifepristone [PMID 36113621]; muramyl dipeptide [PMID 16299289]; n-propyl gallate [PMID 19665512]; nandrolone [PMID 28412309]; neomycin [PMID 19665512]; nickel atom [PMID 19033392, 23624239, 24768652, 25583101]; nickel dichloride [PMID 15737199, 19665512, 33774146]; nickel sulfate [PMID 16099135, 16780908, 17374397, 17636246, 18202158, 19033392 and 5 more]; nitric oxide [PMID 13678430]; nitric oxide donor [PMID 13678430]; nonanoic acid [PMID 19665512]; octanoic acid [PMID 30842373]; paraquat [PMID 24521700, 34097952]; perfluorooctane-1-sulfonic acid [PMID 36113621]; phenanthridone [PMID 17579050]; phenyl benzoate [PMID 19665512]; poly(I:C) [PMID 15246609, 16224278, 16890772, 17698565]; polymyxin B2 [PMID 15671028, 30944281]; polysaccharide [PMID 15894585, 23108216, 25019244]; polysorbate [PMID 19665512].
CD86 is affected by potassium dichromate [PMID 16099135]; pyridine [PMID 19665512]; reactive oxygen species [PMID 29618713]; silicon dioxide [PMID 23806026, 25895662, 34973136]; simvastatin [PMID 16387846]; sodium dodecyl sulfate [PMID 19665512]; succimer [PMID 26378955]; tacrolimus hydrate [PMID 15241357]; tanespimycin [PMID 21742781]; testosterone undecanoate [PMID 19074003]; thimerosal [PMID 15737199, 20417223, 20457211]; thiram [PMID 19665512]; zearalenone [PMID 32328699]; zoledronic acid [PMID 19446661].
CD86 is in a complex with RORA.